Exosome: Function and Application in Inflammatory Bone Diseases
Exosome: Function and Application in Inflammatory Bone Diseases. Yingkun Hu, et al. Oxid Med Cell Longev. 2021;2021:6324912. PMC8423581, F3

Effect of exosomes on osteoclasts. The stimulation of RANK by RANKL initiates a long series of downstream signaling and gene expression cascades. Exosomes with proinflammatory effects increase the expression of inflammatory cytokines TNF-α and IL-1, which promote the expression of RANKL and enhance the sensitivity of osteoclasts to RANKL. IL-1 can also promote osteoclast maturation directly through MITF. Exosomes containing miR-214 or miR-106b promote osteoblast maturation by blocking the inhibitory effect of PTEN on the PI3K-Akt signaling pathway. RANKL-containing exosomes bind directly to RANK on the surface of osteoclasts and activate the RANK signaling pathway. By contrast, miR-1260b-containing exosomes inhibit the activation of Jun-N terminal kinase (JNK) by Wnt5a to suppress RANKL signaling. Mature osteoblast-derived RANK-containing exosomes inhibit RANKL signaling by competitively binding to RANKL.

Text mining of the figure suggests these Homo sapiens genes: TRAF5, TRAF6, TRAF2, TAB2, TNF, MITF, SRC, PTEN
